PNPLA1 (Homo sapiens): relations recorded in Comparative Toxicogenomics Database

PNPLA1 is affected by Aflatoxin B2 alpha [PMID 30157460]; Lactic Acid [PMID 30851411]; S-(1,2-dichlorovinyl)-L-cysteine [PMID 35811015]; aflatoxin B1 [PMID 27153756]; all-trans-retinoic acid [PMID 33167477]; benzo[a]pyrene [PMID 20064835, 27901495]; clothianidin [PMID 31626844]; lipopolysaccharide [PMID 35811015]; valproic acid [PMID 29154799].